MNXR180267: TR_met1032_c_p

Reaction: hexadecanal (MNXM528) [side 1] = hexadecanal (MNXM528) [side 2]
Mass and charge balanced. Transport between compartments.

The same reaction in each source database:
- ModelSEED rxn33089 (TR_met1032_c_p): Hexadecanal [inside] = Hexadecanal [outside]
